Pathway figure: NBMA Promotes Spermatogenesis by Mediating Oct4 Pathway
Paper: NBMA Promotes Spermatogenesis by Mediating Oct4 Pathway. Jinfei Yang, et al. ChemistryOpen. 2022 Mar;11(3):e202100219. PMC8889506, F2
Possible Mus musculus genes, matched automatically to the figure's text: oh, Br, H20

Caption: Chemical synthesis of NBMA. N‐benzyl‐4‐methoxyaniline (0.2 mmol), 1‐ethynyl‐4‐(trifluoromethyl)benzene (0.4 mmol), MnBr2 (0.08 mmol), toluene (2.0 mL), at 90 °C for 72 h.
